Relations of Homo sapiens WIPI2 in Comparative Toxicogenomics Database, through Pathway Commons
This database curates links between chemicals and genes. Its gene-to-gene pairs are inferred by rule, often only because both genes are linked to the same chemical, so the cited papers may not show a direct effect.

WIPI2 has its state changed by ABCB1 [PMID 25728017, 28903495]; ALAD [PMID 16341691, 19515364, 20510440, 28903495, 30025905, 30081045]; ALDH2 [PMID 28212632, 28903495]; BACH1 [PMID 28903495, 36096218]; GCLM [PMID 25728017, 28903495]; GSTT1 [PMID 25728017, 28903495]; HECTD4 [PMID 28212632, 28903495]; MT2A [PMID 22005883, 28903495]; MYL2 [PMID 28212632, 28903495]; SLC11A2 [PMID 25483413, 28903495]; SLC4A7 [PMID 17687451, 28903495]; STIM1 [PMID 24953315, 28903495]; TRPC1 [PMID 24953315, 28903495]; VDR [PMID 19515364, 20692022, 23433214, 28903495].
WIPI2 is affected by 4,4'-sulfonyldiphenol [PMID 34186270]; CGP 52608 [PMID 28238834]; FR900359 [PMID 37730182]; Lactic Acid [PMID 30851411]; N(alpha)-methyl-L-tryptophan [PMID 31054353]; Vitamin E [PMID 19244175]; aflatoxin B1 [PMID 27153756]; apilimod [PMID 27438886]; benzo[a]pyrene [PMID 27901495]; bisphenol F [PMID 31601247]; cisplatin [PMID 27392435]; cobalt dichloride [PMID 19320972, 19376846]; coumestrol [PMID 19167446]; diazinon [PMID 22964155]; fulvestrant [PMID 31601247]; hydrogen peroxide [PMID 20044591]; lead(0) [PMID 28903495]; paracetamol [PMID 22230336]; urethane [PMID 28818685]; valproic acid [PMID 25979313].
WIPI2 is in a complex with RORA.